Pathway figure: Taurine against Lm infection
Paper: Taurine attenuates Listeria monocytogenes-induced inflammation and pyroptosis in mouse model by regulating MAPK and NLRP3/caspase-1/GSDMD pathways. Tianqi Liu, et al. mSystems. 2026 Mar;11(3). PMC13011350, F7
Candidate Homo sapiens genes, from OCR of the figure and alias matching: IFNG, GSDMD, NLRP3

Caption: Proposed mechanism of taurine against Lm infection. Taurine targets Lm virulence and host pyroptosis. Taurine inhibits bacterial pathogenesis while balancing immune responses: activating MAPK signaling pathway for T-cell immunity and suppressing NLRP3/GSDMD-mediated pyroptosis
